6 reactions in ModelSEED biochemistry, ordered through shared intermediates.

1. unnamed reaction (rxn44758): NADPH + O2 + Triethylamine => H2O + NADP + N,N-diethylethanamine oxide
2. triethylamine-N-oxide acetaldehyde-lyase (rxn43384): H+ + N,N-diethylethanamine oxide => Acetaldehyde + diethylamine
3. acetaldehyde:NAD+ oxidoreductase (CoA-acetylating) (rxn00171): NAD + CoA + Acetaldehyde <=> NADH + Acetyl-CoA + H+. EC 1.2.1.10; dG'0 -4.9 +/- 0.6 kcal/mol (openTECR)
4. diethylamine-N-oxide acetaldehyde-lyase (rxn41100): H+ + diethylamine N-oxide => Acetaldehyde + Ethylamine
5. unnamed reaction (rxn42123): NADPH + O2 + H+ + Ethylamine => H2O + NADP + NH3 + Acetaldehyde
6. unnamed reaction (rxn44424): NADPH + O2 + diethylamine => H2O + NADP + diethylamine N-oxide

These steps belong to the MetaCyc pathway triethylamine degradation.
Classes: Amine and Polyamine Degradation; Degradation/Utilization/Assimilation